Reaction: L-alanine + ATP + a tRNAAla = diphosphate + AMP + L-alanyl-tRNA(ala)
Not balanced or not checked.

The same reaction in each source database:
- ModelSEED: ATP + L-Alanine + tRNA(Ala) = PPi + AMP + L-alanyl-tRNA(ala)

Names: rbs_363

Source identifiers: ModelSEED rxn11112
MetaNetX MNXR152941
